Reaction: N-acetyl-D-glucosamine (MNXM1105935) + F1alpha (MNXM8598) = Keratan sulfate II (core 2-linked), degradation product 9 (MNXM12003) + H2O (WATER)
Not balanced or not checked.

The same reaction in each source database:
- BiGG: N-Acetyl-D-glucosamine + F1alpha = H2O H2O + Keratan sulfate II (core 2-linked), degradation product 9

Names: Beta-N-acetylhexosaminidase, lysosomal

Source identifiers: BiGG NACHEX25ly
MetaNetX MNXR101825
